MNXR101160: Lysophospholipase L1 (2-acylglycerophosphoglycerol, n-C18:0) (periplasm)

Reaction: sn-glycero-3-phospho-(1'-rac-glycerol) + H(+) + octadecanoate = 1-octadecanoyl-sn-glycero-3-phospho-(1'-sn-glycerol) + H2O
Mass and charge balanced.
Compounds:
- sn-glycero-3-phospho-(1'-rac-glycerol) (MNXM1106891; chebi:84515), C6H14O8P, charge -1, SMILES O=P([O-])(OCC(O)CO)OC[C@H](O)CO
- H(+) (MNXM1; mnx:PROTON), H, charge 1, SMILES [H+]
- octadecanoate (MNXM236; chebi:25629), C18H35O2, charge -1, SMILES CCCCCCCCCCCCCCCCCC(=O)[O-]
- 1-octadecanoyl-sn-glycero-3-phospho-(1'-sn-glycerol) (MNXM739301; chebi:72827), C24H48O9P, charge -1, SMILES CCCCCCCCCCCCCCCCCC(=O)OC[C@@H](O)COP(=O)([O-])OC[C@@H](O)CO
- H2O (WATER; mnx:WATER), H2O, charge 0, SMILES [H]O[H]

The same reaction in each source database:
- BiGG LPLIPAL1G180pp (Lysophospholipase L1 (2-acylglycerophosphoglycerol, n-C18:0) (periplasm)): Glycerophosphoglycerol + H+ + Octadecanoate (n-C18:0) = 1-Acyl-sn-glycero-3-phosphoglycerol (n-C18:0) + H2O H2O
